Reaction: formaldehyde + 2 a reduced cytochrome cL = methanol + 2 an oxidized cytochrome cL
Not balanced or not checked.
Compounds:
- formaldehyde (MNXM1364673; chebi:16842), CH2O, charge 0, SMILES [H]C([H])=O
- a reduced cytochrome cL (MNXM726780; metacycM:Cytochromes-CL-Red), H3Fe*, charge 2, SMILES [H][*]([H])([H])[Fe+2]
- methanol (MNXM729799; chebi:17790), CH4O, charge 0, SMILES [H]OC([H])([H])[H]
- an oxidized cytochrome cL (MNXM8480; metacycM:Cytochromes-CL-Ox), H3Fe*, charge 3, SMILES [H][*]([H])([H])[Fe+3]

The same reaction in each source database:
- MetaCyc: methanol + 2 an oxidized cytochrome cL => formaldehyde + 2 a reduced cytochrome cL + 2 H+
- ModelSEED: Methanol + 2 Cytochromes-CL-Ox = Formaldehyde + 2 H+ + 2 Cytochromes-CL-Red

Names: methanol dehydrogenase (cytochrome c); RXN-2861.c; RXN-2861.p
EC numbers: 1.1.2.7 (methanol dehydrogenase (cytochrome c)); 1.1.2.e
Source identifiers: MetaCyc RXN-2861, ModelSEED rxn23811, ModelSEED rxn23812
MetaNetX MNXR147167
